4933405O20Rik (MGI:MGI:2142174)
Organism: Mus musculus
Type: Gene Ontology causal activity model

Other statements:
- 4933405O20Rik (located in mitochondrion) [high throughput direct assay: PMID 18614015]